# G PROTEIN COUPLED RECEPTOR
Organism: Homo sapiens
Source: DGIdb, category

Members (887):
1. ACKR1, ACKR2, ACKR3, ACKR4, ADCYAP1R1, ADGRA1, ADGRA2, ADGRA3, ADGRB1, ADGRB2, ADGRB3, ADGRD1, ADGRD2, ADGRE1, ADGRE2, ADGRE3, ADGRE4P, ADGRE5, ADGRF1, ADGRF2P, ADGRF3, ADGRF4, ADGRF5, ADGRG1, ADGRG2, ADGRG3, ADGRG4, ADGRG5, ADGRG6, ADGRG7, ADGRL1, ADGRL2, ADGRL3, ADGRL4, ADGRV1, ADORA1, ADORA2A, ADORA2B, ADORA3, ADRA1A, ADRA1B, ADRA1D, ADRA2A, ADRA2B, ADRA2C, ADRB1, ADRB2, ADRB3, AGTR1, AGTR2
2. APLNR, AR, ARRB1, ARRB2, ARRDC4, AVPR1A, AVPR1B, AVPR2, BDKRB1, BDKRB2, BRS3, C3AR1, C5AR1, C5AR2, CALCR, CALCRL, CALY, CASR, CCKAR, CCKBR, CCR1, CCR10, CCR2, CCR3, CCR4, CCR5, CCR6, CCR7, CCR8, CCR9, CCRL2, CELSR1, CELSR2, CELSR3, CHRM1, CHRM2, CHRM3, CHRM4, CHRM5, CMKLR1, CMKLR2, CNIH4, CNR1, CNR2, CRHR1, CRHR2, CX3CR1, CXCR1, CXCR2, CXCR3
3. CXCR4, CXCR5, CXCR6, CYSLTR1, CYSLTR2, DRD1, DRD2, DRD3, DRD4, DRD5, EDNRA, EDNRB, EFR3A, F2R, F2RL1, F2RL2, F2RL3, FFAR1, FFAR2, FFAR3, FFAR4, FPR1, FPR2, FPR3, FSHR, FZD1, FZD10, FZD2, FZD3, FZD4, FZD5, FZD6, FZD7, FZD8, FZD9, GABBR1, GABBR2, GALR1, GALR2, GALR3, GBF1, GCGR, GGA1, GGA2, GGA3, GHRHR, GHSR, GIPR, GLP1R, GLP2R
4. GNAI1, GNAI3, GNAS, GNAT1, GNAT3, GNB5, GNRHR, GNRHR2, GPBAR1, GPER1, GPM6A, GPR101, GPR119, GPR12, GPR132, GPR135, GPR137, GPR139, GPR141, GPR142, GPR143, GPR146, GPR148, GPR149, GPR15, GPR150, GPR151, GPR152, GPR153, GPR156, GPR157, GPR158, GPR160, GPR161, GPR162, GPR17, GPR171, GPR173, GPR174, GPR176, GPR179, GPR18, GPR182, GPR183, GPR19, GPR20, GPR21, GPR22, GPR25, GPR26
5. GPR27, GPR3, GPR31, GPR32, GPR33, GPR34, GPR35, GPR37, GPR37L1, GPR39, GPR4, GPR42, GPR45, GPR50, GPR52, GPR55, GPR6, GPR61, GPR62, GPR63, GPR65, GPR68, GPR75, GPR78, GPR82, GPR83, GPR84, GPR85, GPR87, GPR88, GPRC5A, GPRC5B, GPRC5C, GPRC5D, GPRC6A, GRK2, GRK5, GRM1, GRM2, GRM3, GRM4, GRM5, GRM6, GRM7, GRM8, GRPR, HCAR1, HCAR2, HCAR3, HCRTR1
6. HCRTR2, HRH1, HRH2, HRH3, HRH4, HTR1A, HTR1B, HTR1D, HTR1E, HTR1F, HTR2A, HTR2B, HTR2C, HTR4, HTR5A, HTR6, HTR7, KISS1R, LANCL1, LGR4, LGR5, LGR6, LHCGR, LPAR1, LPAR2, LPAR3, LPAR4, LPAR5, LPAR6, LTB4R, LTB4R2, MAGEE1, MAS1, MAS1L, MC1R, MC2R, MC3R, MC4R, MC5R, MCHR1, MCHR2, MLNR, MRGPRD, MRGPRE, MRGPRF, MRGPRG, MRGPRX1, MRGPRX2, MRGPRX3, MRGPRX4
7. MTNR1A, MTNR1B, NALCN, NMBR, NMUR1, NMUR2, NPBWR1, NPBWR2, NPFFR1, NPFFR2, NPSR1, NPY, NPY1R, NPY2R, NPY4R, NPY5R, NPY6R, NTSR1, NTSR2, OPN1LW, OPN1MW, OPN1MW2, OPN1SW, OPN3, OPN4, OPN5, OPRD1, OPRK1, OPRL1, OPRM1, OR10A2, OR10A3, OR10A4, OR10A5, OR10A6, OR10A7, OR10AC1, OR10AD1, OR10AG1, OR10C1, OR10D3, OR10D4P, OR10G2, OR10G3, OR10G4, OR10G6, OR10G7, OR10G8, OR10G9, OR10H1
8. OR10H2, OR10H3, OR10H4, OR10H5, OR10J1, OR10J3, OR10J4, OR10J5, OR10J6P, OR10K1, OR10K2, OR10P1, OR10Q1, OR10R2, OR10S1, OR10T2, OR10V1, OR10W1, OR10X1, OR10Z1, OR11A1, OR11G2, OR11H1, OR11H12, OR11H2, OR11H4, OR11H6, OR11H7, OR11L1, OR12D1, OR12D2, OR12D3, OR13A1, OR13C2, OR13C3, OR13C4, OR13C5, OR13C6P, OR13C7, OR13C8, OR13C9, OR13D1, OR13F1, OR13G1, OR13H1, OR13J1, OR14A16, OR14A2, OR14C36, OR14I1
9. OR14J1, OR14K1, OR14L1, OR1A1, OR1A2, OR1B1, OR1C1, OR1D2, OR1D4, OR1D5, OR1E1, OR1E2, OR1E3, OR1F1, OR1F12P, OR1F2P, OR1G1, OR1I1, OR1J1, OR1J2, OR1J4, OR1K1, OR1L1, OR1L3, OR1L4, OR1L6, OR1L8, OR1M1, OR1N1, OR1N2, OR1P1, OR1Q1, OR1S1, OR1S2, OR2A1, OR2A12, OR2A14, OR2A2, OR2A25, OR2A4, OR2A5, OR2A7, OR2AE1, OR2AG1, OR2AG2, OR2AJ1, OR2AK2, OR2AP1, OR2AT4, OR2B11
10. OR2B2, OR2B3, OR2B6, OR2B8, OR2C1, OR2C3, OR2D2, OR2D3, OR2F1, OR2F2, OR2G2, OR2G3, OR2G6, OR2H1, OR2H2, OR2I1, OR2J1, OR2J2, OR2J3, OR2K2, OR2L13, OR2L2, OR2L3, OR2L5, OR2L8, OR2M2, OR2M3, OR2M4, OR2M5, OR2M7, OR2S2, OR2T1, OR2T10, OR2T11, OR2T12, OR2T2, OR2T27, OR2T29, OR2T3, OR2T33, OR2T34, OR2T35, OR2T4, OR2T5, OR2T6, OR2T7, OR2T8, OR2V1, OR2V2, OR2W1
11. OR2W3, OR2W5P, OR2W6P, OR2Y1, OR2Z1, OR3A1, OR3A2, OR3A3, OR3A4P, OR4A15, OR4A16, OR4A47, OR4A4P, OR4A5, OR4A8, OR4B1, OR4C11, OR4C12, OR4C13, OR4C15, OR4C16, OR4C3, OR4C45, OR4C46, OR4C5, OR4C6, OR4D1, OR4D10, OR4D11, OR4D2, OR4D5, OR4D6, OR4D9, OR4E1, OR4E2, OR4F15, OR4F17, OR4F21, OR4F3, OR4F4, OR4F5, OR4F6, OR4K1, OR4K13, OR4K14, OR4K15, OR4K17, OR4K2, OR4K3, OR4K5
12. OR4L1, OR4M1, OR4M2, OR4M2B, OR4N2, OR4N4, OR4N4C, OR4N5, OR4P4, OR4Q2, OR4Q3, OR4S1, OR4S2, OR4X1, OR4X2, OR51A2, OR51A4, OR51A7, OR51B2, OR51B4, OR51B5, OR51B6, OR51C1, OR51D1, OR51E1, OR51E2, OR51F1, OR51F2, OR51G1, OR51G2, OR51H1, OR51I1, OR51I2, OR51J1, OR51L1, OR51M1, OR51Q1, OR51S1, OR51T1, OR51V1, OR52A1, OR52A4P, OR52A5, OR52B2, OR52B4, OR52B6, OR52D1, OR52E1, OR52E2, OR52E4
13. OR52E5, OR52E6, OR52E8, OR52H1, OR52I1, OR52I2, OR52J3, OR52K1, OR52K2, OR52L1, OR52L2P, OR52M1, OR52N1, OR52N2, OR52N4, OR52N5, OR52P1, OR52R1, OR52W1, OR52Z1P, OR56A1, OR56A3, OR56A4, OR56A5, OR56B1, OR56B2, OR56B4, OR5A1, OR5A2, OR5AC1, OR5AC2, OR5AK2, OR5AK3P, OR5AL1, OR5AN1, OR5AP2, OR5AR1, OR5AS1, OR5AU1, OR5B12, OR5B17, OR5B2, OR5B21, OR5B3, OR5BS1, OR5C1, OR5D13, OR5D14, OR5D16, OR5D18
14. OR5F1, OR5G3, OR5H1, OR5H14, OR5H15, OR5H2, OR5H6, OR5H8, OR5I1, OR5J2, OR5K1, OR5K2, OR5K3, OR5K4, OR5L1, OR5L2, OR5M1, OR5M10, OR5M11, OR5M3, OR5M8, OR5M9, OR5P2, OR5P3, OR5T1, OR5T2, OR5T3, OR5V1, OR5W2, OR6A2, OR6B1, OR6B2, OR6B3, OR6C1, OR6C2, OR6C3, OR6C4, OR6C6, OR6C65, OR6C68, OR6C70, OR6C74, OR6C75, OR6C76, OR6F1, OR6J1, OR6K2, OR6K3, OR6K6, OR6M1
15. OR6N1, OR6N2, OR6P1, OR6Q1, OR6S1, OR6T1, OR6V1, OR6X1, OR6Y1, OR7A10, OR7A17, OR7A2P, OR7A5, OR7C1, OR7C2, OR7D2, OR7D4, OR7E24, OR7G1, OR7G2, OR7G3, OR8A1, OR8B12, OR8B2, OR8B3, OR8B4, OR8B8, OR8D1, OR8D2, OR8D4, OR8G1, OR8G2P, OR8G3, OR8G5, OR8H1, OR8H2, OR8H3, OR8I2, OR8J1, OR8J2, OR8J3, OR8K1, OR8K3, OR8K5, OR8S1, OR8U1, OR8U3, OR8U8, OR8U9, OR9A1P
16. OR9A2, OR9A4, OR9G1, OR9G4, OR9G9, OR9I1, OR9K2, OR9Q1, OR9Q2, OXER1, OXGR1, OXTR, P2RY1, P2RY10, P2RY11, P2RY12, P2RY13, P2RY14, P2RY2, P2RY4, P2RY6, P2RY8, PAWR, PGR, PIK3CB, PKD1L2, PKD1L3, PRKACB, PRLHR, PROKR1, PROKR2, PTAFR, PTGDR, PTGDR2, PTGER1, PTGER2, PTGER3, PTGER4, PTGFR, PTGIR, PTH1R, PTH2R, PTK2, PTK2B, QRFPR, RACK1, RGR, RGS7BP, RGS9BP, RHO
17. RLN3, RRH, RTP1, RTP2, RTP4, RXFP1, RXFP2, RXFP3, RXFP4, S1PR1, S1PR2, S1PR3, S1PR4, S1PR5, SCTR, SLC39A9, SLC52A1, SLC52A2, SMO, SSTR1, SSTR2, SSTR3, SSTR4, SSTR5, SUCNR1, TAAR1, TAAR2, TAAR3P, TAAR5, TAAR6, TAAR8, TAAR9, TACR1, TACR2, TACR3, TAFA5, TAS1R1, TAS1R2, TAS1R3, TAS2R1, TAS2R10, TAS2R13, TAS2R14, TAS2R16, TAS2R19, TAS2R20, TAS2R3, TAS2R30, TAS2R31, TAS2R33
18. TAS2R36, TAS2R38, TAS2R39, TAS2R4, TAS2R40, TAS2R41, TAS2R42, TAS2R43, TAS2R45, TAS2R46, TAS2R5, TAS2R50, TAS2R60, TAS2R7, TAS2R8, TAS2R9, TBXA2R, TM2D1, TMED10, TMED2, TPRA1, TRHR, TSHR, UBQLN2, USP20, USP33, UTS2R, VIPR1, VIPR2, VN1R1, VN1R17P, VN1R2, VN1R3, VN1R4, VN1R5, XCR1, ZDHHC7